SynGO synapse annotation of RHOG
GO-CAM causal activity model. Organism: Homo sapiens.
Rationale: Figure 6d: overexpression of constitutively active RhoG-Q61L in hippocampal neurons showed localization to dendrites and spines apposed to presynaptic terminals labeled by anti-synapsin1 (SYN1). Figure 6a-c: overexpression of EGFP wild type RhoG, a dominant negative EGFP-RhoG T17N, and a constitutively active EGFP-RhoG Q61L showed that activation of RhoG causes increased spine density and enlargement of the spine head. Figure 5d,e: shRNA knockdown of RhoG abolished dendritic spine formation in cultured hippocampal neurons. Figure 7: "To determine whether RhoG functions through ELMO1/Dock180/Rac in spine morphogenesis, we depleted ELMO1 in the context of the constitutively active RhoG-Q61L. As seen in Fig. 7, a and b, we were able to reverse the RhoG-Q61L phenotype by depleting ELMO1. In addition, overexpression of ELMO1 was able to rescue the defects caused by RhoG depletion (Fig. 7, c and d). Finally, RacN17 was able to reverse the phenotype induced by RhoG Q61L (Fig. 7, e and f). Taken together, these results argue that RhoG functions upstream of ELMO1/Dock180/Rac in spine morphogenesis.". Experimental description: M&M: "Neuronal Culture and Transfection - Hippocampal neuron cultures were prepared from embryonic day 19 rat embryos as described previously" Plasmids: "FLAG-Dock180, Dock180-ISP, RhoG, and ELMO constructs were kindly provided by Kodi Ravichandran and have been described previously (24, 25, 33)." "RhoG shRNA, 5'-gatccccCCACTGTGTTCGACAATTAttcaagagaTAATTGTCGAACACAGTGGtttttggaaa-3' (forward), 5'-agcttttccaaaaaCCACTGTGTTCGACAATTAtctcttgaaTAATTGTCGAACACAGTGGggg-3' (reverse). For generation of the Dock180 and RhoG rescue constructs, the following oligonucleotides were synthesized to make silent mutations in the constructs, rendering them resistant to the shRNAs: pCXN2-m2Venus-mtDock180, 5'-GAAGGGGCGATGAACAGTA-3' (residues 3416-3464); and pEGFP-C3-mtRhoG, 5'-CTACCGTGTTTGATAACTA-3' (residues 101-119)." We annotate against the overexpressed human protein.

Annotated activities:
1. activity of RHOG [PMID 21900250]
   occurs in: postsynapse (part of glutamatergic synapse (part of hippocampal formation)) [PMID 21900250]

Gene products: RHOG